Reaction class: O6a-O7a:*-P1b:C6a-C7a
KEGG reaction class RC00043 (atom-type changes at the reaction centre, the different atoms and the matched atoms)

Substrate-product pairs:
* 3-Phospho-D-glycerate / 3-Phospho-D-glyceroyl phosphate
* Carboxylate / Acyl phosphate
* Pyridinium-3,5-biscarboxylic acid mononucleotide / 5-Carboxy-1-(5-O-phospho-beta-D-ribofuranosyl)pyridin-1-ium-3-carbonyl adenylate
* Pyridinium-3-carboxy-5-thiocarboxylic acid mononucleotide / 1-(5-O-Phospho-beta-D-ribofuranosyl)-5-(sulfanylcarbonyl)pyridin-1-ium-3-carbonyl adenylate
* Acetate / Acetyl adenylate
* 17-(4-Hydroxyphenyl)heptadecanoyl adenylate / 17-(4-Hydroxyphenyl)heptadecanoate
* LysW-gamma-L-alpha-aminoadipate / LysW-gamma-L-alpha-aminoadipyl 6-phosphate
* 3-Hydroxy-4-methylanthranilate / (3-Hydroxy-4-methylanthranilyl)adenylate
* 19-(4-Hydroxyphenyl)nonadecanoyl adenylate / 19-(4-Hydroxyphenyl)nonadecanoate
* Benzoate / 5'-Benzoylphosphoadenosine
* Butanoic acid / 5'-Butyrylphosphoinosine
* L-2-Aminoadipate / L-2-Aminoadipate adenylate
* L-Proline / (L-Prolyl)adenylate
* Biotin / Biotinyl-5'-AMP
* Propanoate / Propionyladenylate
* 2,3-Dihydroxybenzoate / (2,3-Dihydroxybenzoyl)adenylate
* Carboxylate / 5'-Acylphosphoadenosine
* LysW-L-glutamate / LysW-L-glutamyl 5-phosphate
* Acetate / Acetyl phosphate
* L-Aspartate / 4-Phospho-L-aspartate
* Carbamoyl phosphate / Carbamate
* N-Acetyl-L-glutamate / N-Acetyl-L-glutamate 5-phosphate
* L-Glutamate / L-Glutamyl 5-phosphate
* Propanoate / Propanoyl phosphate
* 2-Methylpropanoate / 2-Methylpropanoyl phosphate
* Sulfur-carrier protein / Adenylyl-[sulfur-carrier protein]
* Benzoate / Benzoyl phosphate
* Undecaprenyl-diphospho-N-acetylmuramoyl-(N-acetylglucosamine)-L-alanyl-gamma-D-glutamyl-L-lysyl-D-alanyl-D-alanine / beta-D-GlcNAc-(1->4)-Mur2Ac(oyl-L-Ala-gamma-D-O-P-Glu-L-Lys-D-Ala-D-Ala)-diphospho-ditrans,octacis-undecaprenol
* Butanoic acid / Butanoylphosphate
* Lipoyl-AMP / (R)-Lipoate

Reactions:
* ATP + 3-Phospho-D-glycerate <=> ADP + 3-Phospho-D-glyceroyl phosphate (R01512)
* Acyl phosphate + D-Hexose <=> Carboxylate + D-Hexose phosphate (R03841)
* ATP + Pyridinium-3,5-biscarboxylic acid mononucleotide <=> Diphosphate + 5-Carboxy-1-(5-O-phospho-beta-D-ribofuranosyl)pyridin-1-ium-3-carbonyl adenylate (R12059)
* Acyl phosphate + D-Glucose <=> Carboxylate + D-Glucose 6-phosphate (R08404)
* ATP + Pyridinium-3-carboxy-5-thiocarboxylic acid mononucleotide <=> Diphosphate + 1-(5-O-Phospho-beta-D-ribofuranosyl)-5-(sulfanylcarbonyl)pyridin-1-ium-3-carbonyl adenylate (R12063)
* ATP + Acetate <=> Diphosphate + Acetyl adenylate (R00316)
* ATP + 17-(4-Hydroxyphenyl)heptadecanoate <=> Diphosphate + 17-(4-Hydroxyphenyl)heptadecanoyl adenylate (R11537)
* LysW-gamma-L-alpha-aminoadipate + ATP <=> LysW-gamma-L-alpha-aminoadipyl 6-phosphate + ADP (R09776)
* Acyl phosphate + D-Mannose <=> Carboxylate + D-Mannose 6-phosphate (R08405)
* ATP + 3-Hydroxy-4-methylanthranilate <=> Diphosphate + (3-Hydroxy-4-methylanthranilyl)adenylate (R11554)
* Acetyl adenylate + H2O <=> AMP + Acetate (R00322)
* 3-Phospho-D-glyceroyl phosphate + D-Glucose 1-phosphate <=> 3-Phospho-D-glycerate + alpha-D-Glucose 1,6-bisphosphate (R01660)
* ATP + 19-(4-Hydroxyphenyl)nonadecanoate <=> Diphosphate + 19-(4-Hydroxyphenyl)nonadecanoyl adenylate (R11538)
* 5'-Benzoylphosphoadenosine + H2O <=> AMP + Benzoate (R01423)
* 5'-Butyrylphosphoinosine + H2O <=> IMP + Butanoic acid (R01690)
* Acyl phosphate + H2O <=> Carboxylate + Orthophosphate (R00539)
* L-2-Aminoadipate + ATP <=> L-2-Aminoadipate adenylate + Diphosphate (R03098)
* ATP + L-Proline <=> Diphosphate + (L-Prolyl)adenylate (R12056)
* ATP + Biotin <=> Diphosphate + Biotinyl-5'-AMP (R01074)
* ATP + Propanoate <=> Diphosphate + Propionyladenylate (R01354)
* ATP + 2,3-Dihydroxybenzoate <=> Diphosphate + (2,3-Dihydroxybenzoyl)adenylate (R01504)
* 5'-Acylphosphoadenosine + H2O <=> AMP + Carboxylate (R00542)
* LysW-L-glutamate + ATP <=> LysW-L-glutamyl 5-phosphate + ADP (R10930)
* ATP + Acetate <=> ADP + Acetyl phosphate (R00315)
* ATP + L-Aspartate <=> ADP + 4-Phospho-L-aspartate (R00480)
* ATP + Carbamate <=> ADP + Carbamoyl phosphate (R01395)
* ATP + N-Acetyl-L-glutamate <=> ADP + N-Acetyl-L-glutamate 5-phosphate (R02649)
* ATP + L-Glutamate <=> ADP + L-Glutamyl 5-phosphate (R00239)
* 3-Phospho-D-glyceroyl phosphate + H2O <=> 3-Phospho-D-glycerate + Orthophosphate (R01515)
* ATP + Propanoate <=> ADP + Propanoyl phosphate (R01353)
* ATP + 2-Methylpropanoate <=> ADP + 2-Methylpropanoyl phosphate (R04002)
* 3-Phospho-D-glyceroyl phosphate + Polyphosphate <=> 3-Phospho-D-glycerate + Polyphosphate (R02188)
* Sulfur-carrier protein + ATP <=> Adenylyl-[sulfur-carrier protein] + Diphosphate (R07459)
* Acyl phosphate + D-Fructose <=> Carboxylate + D-Fructose 6-phosphate (R08406)
* Diphosphate + Acetate <=> Orthophosphate + Acetyl phosphate (R00320)
* Benzoyl phosphate + H2O <=> Benzoate + Orthophosphate (R01421)
* GTP + 3-Phospho-D-glycerate <=> GDP + 3-Phospho-D-glyceroyl phosphate (R01517)
* Acyl phosphate + D-Fructose <=> Carboxylate + D-Fructose 1-phosphate (R08407)
* ATP + Undecaprenyl-diphospho-N-acetylmuramoyl-(N-acetylglucosamine)-L-alanyl-gamma-D-glutamyl-L-lysyl-D-alanyl-D-alanine <=> ADP + beta-D-GlcNAc-(1->4)-Mur2Ac(oyl-L-Ala-gamma-D-O-P-Glu-L-Lys-D-Ala-D-Ala)-diphospho-ditrans,octacis-undecaprenol (R12330)
* ATP + Butanoic acid <=> ADP + Butanoylphosphate (R01688)
* ATP + (R)-Lipoate <=> Diphosphate + Lipoyl-AMP (R07770)
* Acetyl phosphate + H2O <=> Acetate + Orthophosphate (R00317)

Pathways:
* Glycolysis / Gluconeogenesis (rn00010)
* Arginine biosynthesis (rn00220)
* Glycine, serine and threonine metabolism (rn00260)
* Monobactam biosynthesis (rn00261)
* Cysteine and methionine metabolism (rn00270)
* Lysine biosynthesis (rn00300)
* Arginine and proline metabolism (rn00330)
* Carbapenem biosynthesis (rn00332)
* Taurine and hypotaurine metabolism (rn00430)
* Pyruvate metabolism (rn00620)
* Aminobenzoate degradation (rn00627)
* Propanoate metabolism (rn00640)
* Butanoate metabolism (rn00650)
* Methane metabolism (rn00680)
* Carbon fixation by Calvin cycle (rn00710)
* Other carbon fixation pathways (rn00720)
* Thiamine metabolism (rn00730)
* Biotin metabolism (rn00780)
* Lipoic acid metabolism (rn00785)
* Nitrogen metabolism (rn00910)
* Metabolic pathways (rn01100)
* Biosynthesis of secondary metabolites (rn01110)
* Microbial metabolism in diverse environments (rn01120)
* Carbon metabolism (rn01200)
* 2-Oxocarboxylic acid metabolism (rn01210)
* Biosynthesis of amino acids (rn01230)
* Biosynthesis of cofactors (rn01240)

Orthologs:
* L-2-aminoadipate reductase [EC:1.2.1.95] (K00143)
* acetate kinase [EC:2.7.2.1] (K00925)
* carbamate kinase [EC:2.7.2.2] (K00926)
* phosphoglycerate kinase [EC:2.7.2.3] (K00927)
* aspartate kinase [EC:2.7.2.4] (K00928)
* butyrate kinase [EC:2.7.2.7] (K00929)
* acetylglutamate kinase [EC:2.7.2.8] (K00930)
* glutamate 5-kinase [EC:2.7.2.11] (K00931)
* propionate kinase [EC:2.7.2.15] (K00932)
* acylphosphatase [EC:3.6.1.7] (K01512)
* acetyl-CoA synthetase [EC:6.2.1.1] (K01895)
* propionyl-CoA synthetase [EC:6.2.1.17] (K01908)
* acetate/butyrate---CoA ligase [EC:6.2.1.1 6.2.1.2] (K01913)
* biotin---protein ligase [EC:6.3.4.9 6.3.4.10 6.3.4.11 6.3.4.15] (K01942)
* biotin---[acetyl-CoA-carboxylase] ligase / type III pantothenate kinase [EC:6.3.4.15 2.7.1.33] (K01947)
* carbamoyl-phosphate synthase [EC:6.3.5.5] (K01954)
* carbamoyl-phosphate synthase large subunit [EC:6.3.5.5] (K01955)
* carbamoyl-phosphate synthase small subunit [EC:6.3.5.5] (K01956)
* sulfur carrier protein ThiS adenylyltransferase [EC:2.7.7.73] (K03148)
* BirA family transcriptional regulator, biotin operon repressor / biotin---[acetyl-CoA-carboxylase] ligase [EC:6.3.4.15] (K03524)
* lipoate---protein ligase [EC:6.3.1.20] (K03800)
* [amino group carrier protein]-L-2-aminoadipate/L-glutamate 6-kinase [EC:2.7.2.17 2.7.2.19] (K05828)
* cysteine-dependent pyridinium-3,5-bisthiocarboxylic acid mononucleotide synthase [EC:4.4.1.37 4.4.1.45] (K06864)
* carbamoyl-phosphate synthase / aspartate carbamoyltransferase / dihydroorotase [EC:6.3.5.5 2.1.3.2 3.5.2.3] (K11540)
* carbamoyl-phosphate synthase / aspartate carbamoyltransferase [EC:6.3.5.5 2.1.3.2] (K11541)
* glucose-1,6-bisphosphate synthase [EC:2.7.1.106] (K11809)
* adenylyltransferase and sulfurtransferase [EC:2.7.7.80 2.8.1.11] (K11996)
* bifunctional aspartokinase / homoserine dehydrogenase 1 [EC:2.7.2.4 1.1.1.3] (K12524)
* bifunctional aspartokinase / homoserine dehydrogenase 2 [EC:2.7.2.4 1.1.1.3] (K12525)
* bifunctional diaminopimelate decarboxylase / aspartate kinase [EC:4.1.1.20 2.7.2.4] (K12526)
* delta-1-pyrroline-5-carboxylate synthetase [EC:2.7.2.11 1.2.1.41] (K12657)
* N-acetyl-gamma-glutamyl-phosphate reductase / acetylglutamate kinase [EC:1.2.1.38 2.7.2.8] (K12659)
* L-proline---[L-prolyl-carrier protein] ligase [EC:6.2.1.53] (K12719)
* peptidyl carrier protein (K12720)
* propionate kinase [EC:2.7.2.15] (K19697)
* molybdopterin-synthase adenylyltransferase [EC:2.7.7.80] (K21029)
* 4-hydroxyphenylalkanoate adenylyltransferase [EC:6.2.1.51] (K21059)
* sulfur-carrier protein adenylyltransferase/sulfurtransferase [EC:2.7.7.80 2.7.7.- 2.8.1.11 2.8.1.-] (K21147)
* 3-hydroxy-4-methylanthranilate adenylyltransferase [EC:2.7.7.97] (K21284)
* L-proline---[L-prolyl-carrier protein] ligase [EC:6.2.1.53] (K21780)
* peptidyl carrier protein (K21781)
* bifunctional N-acetylglutamate synthase/kinase [EC:2.3.1.1 2.7.2.8] (K22478)
* medium-chain acyl-CoA ligase / lipoate-activating enzyme [EC:6.2.1.2] (K23756)
